Pathway figure: Single cell states of the NFKB signaling pathway
Paper: Cancer genome and tumor microenvironment: Reciprocal crosstalk shapes lung cancer plasticity. Siavash Mansouri, et al. eLife. 2022;11:e79895. PMC9457687, F5
Possible Homo sapiens genes, matched automatically to the figure's text: UBB, IL1B, CXCL8, IL6, C2

Caption: (A) The scheme shows the key steps of the NF-κB signaling system. Activation of the canonical NF-κB pathway by triggers such as IL-1β will lead to the rapid phosphorylation and ubiquitination-mediated destruction of the cytosolic inhibitor IκBα. This in turns liberates the active NF-κB transcription factor subunits p50 (encoded by the NFKB1 gene) and p65 (encoded by the RELA gene), which translocate to the nucleus. The p50 and p65 dimers bind to specific DNA motifs within accessible, open chromatin regions, often in conjunction with other transcription factors such as JUN or FOS proteins which form activating protein (AP)–1 (hetero)dimers. Many NF-κB target genes encode secreted factors such as IL-6 or CXCL8, which are crucial regulators of the TME. High activity of NF-κB target genes is usually associated with characteristic epigenetic signatures at histone tails prevailing as enhancers (e.g. H3K27ac), promoters and gene bodies as indicated. (B) Schematic representation of proximity ligation assays (PLA) combined with single molecule (sm)RNA-FISH to monitor the NF-κB status at the single cell resolution. High numbers of NF-κB:IκBα dimers (red dots) and low numbers of smRNA-FISH signals (green dots) characterize cells with a silenced NF-κB pathway, while low numbers of NF-κB:IκBα dimers and high numbers of smRNA-FISH signals characterize cells with high NF-κB activity. For details see text. NF-κB (left sequence logos) and AP-1 (right sequence logos) motifs were obtained from the JASPAR data base (https://jaspar.genereg.net).
